Some of the possible mechanisms of resistance to BRAF and MEK inhibitors
Current State of Melanoma Therapy and Next Steps: Battling Therapeutic Resistance. Anna Fateeva, et al. Cancers (Basel). 2024 Apr;16(8). PMC11049326, F4

Some of the possible mechanisms of resistance to BRAF and MEK inhibitors. (A) Silencing of MAPK signaling pathway using BRAF/MEK inhibitors can lead to the activation of PI3K/AKT signaling pathway, resulting in circumvention of the inhibitors’ effect. (B–D) Mechanisms of BRAF signaling activation in the presence of a BRAF inhibitor and different levels of RAS. Some elements of the figure were created with BioRender

Text mining of the figure suggests these Homo sapiens genes: MAP2K7, MAP2K1, MAP2K2, KRAS, HRAS, NRAS, BRAF, ARAF, RAF1, PIK3CA, PIK3CB, PIK3CD, PIK3CG, PIK3R3, PIK3R4, PIK3R5, PIK3R6, PIK3R1, PIK3R2, PDK1, PDK2, PDK3, PDK4, AKT1, AKT2, AKT3
